A drug

Properties
  Formula: C18H19FN2O2
  Exact mass: 314.1431
  Mol weight: 314.35

Efficacy
  Analgesic, Sodium channel blocker

Targets
  SCN9A

This drug is Vixotrigine (USAN/INN).
KEGG drug D11179
Also called: Raxatrigine

Classification
  Target-based classification of drugs > Ion channels > Voltage-gated ion channels > Sodium channels > SCN9A

Comment
  Treatment of neuropathic pain
  Chemical structure group: DG02944

Cross-references
  CAS: 934240-30-9
  PubChem: 376219103
  PDB-CCD: TB4[PDBj]
